4-hydroxyatorvastatin
Homo sapiens, Comparative Toxicogenomics Database, MeSH C518964

Effects on cell and tissue processes:
- [5-(N-(4-((4-ethylbenzyl)thio)phenyl)sulfamoyl)-2-methylbenzoic acid results in decreased xenobiotic transmembrane transport] which results in decreased import of 4-hydroxyatorvastatin, in Liver (PMID 23631744)
- [5-(N-(4-((4-ethylbenzyl)thio)phenyl)sulfamoyl)-2-methylbenzoic acid results in decreased xenobiotic transmembrane transport] which results in increased abundance of 4-hydroxyatorvastatin, in Serum (PMID 23631744)
